Pathway figure: Metabolic pathways regulating the development and non-genomic heritable traits of germ cells
Paper: Metabolic pathways regulating the development and non-genomic heritable traits of germ cells. Yasuhisa MATSUI, et al. J Reprod Dev. 2022 Apr;68(2):96-103. PMC8979796, F2

Caption: Energy metabolism-related pathways with regulatory functions in germ cells. Metabolic pathways and metabolic enzymes/metabolites are highlighted by outlined characters with a gray background and bold characters, respectively. G6P, glucose 6-phosphate; F6P, fructose 6-phosphate; 3PG, 3-phosphoglycerate; FAO, fatty acid oxidation; PUFAs, polyunsaturated fatty acids; TCA, tricarboxylic acid; Ac-CoA, acetyl CoA; αKG, α-ketoglutarate; NAD(H), nicotinamide adenine dinucleotide; ROS, reactive oxygen species; G6PD, glucose-6-phosphate dehydrogenase; MPC, mitochondrial pyruvate carrier; PDH, pyruvate dehydrogenase; PPP, pentose phosphate pathway; HBP, hexosamine biosynthetic pathway; SGOC, serine-glycine-one carbon pathway; ETC, electron transport chain.
